One subsystem of Scott2024 - Genome-scale metabolic model of Clostridium luticellarii (BioModels MODEL2411260001), a genome-scale metabolic model of Clostridium luticellarii: 2 reactions and 2 genes.
The model assigns no subsystems; reactions are grouped by the KEGG pathway of their KEGG reaction, so a group may be only a fragment of its pathway.

1. Alanine racemase, EC 5.1.1.1
   L-Alanine ⇌ D-Alanine  (cytosol)
   Genes: CLJU_RS15830

2. D-alanine-D-alanine ligase (reversible), EC 6.3.2.4
   2 D-Alanine + ATP ⇌ ADP + D-Alanyl-D-alanine + H+ + Phosphate  (cytosol)
   Genes: CLJU_RS15825

Subsystem: D-Alanine metabolism